Curated chemical-gene interactions, Comparative Toxicogenomics Database
Organism: organism not stated

The compound results in decreased secretion of protein:
- GNRH1 (PMID 18603625)

Interactions in context:
- AGT protein modified form results in decreased abundance of the compound (PMID 24342267)
- Enalaprilat inhibits the reaction [AGT protein modified form results in decreased abundance of the compound] (PMID 24342267)
- [the compound results in increased activity of [GABBR1 protein alternative form binds to GABBR2 protein]] results in increased activity of [KCNJ3 protein binds to KCNJ6 protein] (PMID 11125035)
- Apigenin inhibits the reaction [the compound results in increased activity of [GABRA1 protein binds to GABRB2 protein binds to GABRG2 protein]] (PMID 15231642)
- Cocaine inhibits the reaction [the compound results in increased activity of [GABRA1 protein binds to GABRB2 protein binds to GABRG2 protein]] (PMID 32209479)
- Flumazenil inhibits the reaction [hispidulin promotes the reaction [the compound results in increased activity of [GABRA1 protein binds to GABRB2 protein binds to GABRG2 protein]]] (PMID 15231642)
- the compound results in increased activity of [GABRA1 protein binds to GABRB2 protein binds to GABRG2 protein] (PMID 15231642, 32209479)
- hispidulin promotes the reaction [the compound results in increased activity of [GABRA1 protein binds to GABRB2 protein binds to GABRG2 protein]] (PMID 15231642)
- hispidulin promotes the reaction [the compound results in increased activity of [GABRA6 protein binds to GABRB2 protein binds to GABRG2 protein]] (PMID 15231642)
- SLC6A1 protein results in increased uptake of the compound (PMID 28621878)
- Wasp Venoms inhibits the reaction [SLC6A1 protein results in increased uptake of the compound] (PMID 28621878)
- SLC6A11 protein results in increased uptake of the compound (PMID 28621878)
- Wasp Venoms inhibits the reaction [SLC6A11 protein results in increased uptake of the compound] (PMID 28621878)

Effects on cell and tissue processes:
- the compound results in increased monoatomic ion transport (PMID 7606250)

Compound: gamma-Aminobutyric Acid (MeSH D005680)
